Complex: LysRS-Hint-Mitf complex
Species: Rattus norvegicus
Database: CORUM
Description: LysRS can play a key role via Ap4A as an important signaling molecule in MITF transcriptional activity.
Functions: regulation of RNA biosynthetic process; regulation of transcription, DNA-templated; protein binding
Purification: chromatography technologies
Reference: PMID 14975237

Subunits (3):
- Mitf (melanocyte inducing transcription factor): Microphthalmia-associated transcription factor 
- Kars1 (lysyl-tRNA synthetase 1): Lysine--tRNA ligase
- Hint1 (histidine triad nucleotide binding protein 1): Histidine triad nucleotide-binding protein 1
